HAP5 (SGD:S000005885)
Organism: Saccharomyces cerevisiae S288C
Type: Gene Ontology causal activity model

Annotated activities:
- HAP5 acts in regulation of cellular respiration [genetic interaction: PMID 7828851]
- HAP5 acts in positive regulation of transcription by RNA polymerase II [mutant phenotype: PMID 12614847]
Other statements:
- HAP5 (contributes to RNA polymerase II cis-regulatory region sequence-specific DNA binding) [direct assay: PMID 7828851]
- HAP5 (part of CCAAT-binding factor complex) [direct assay: PMID 7828851]